Category: heart
Organism: Homo sapiens
Source: TFcensus, tissue

Members (20):
1. GATA4, GATA6, HIC2, ID1, ID3, IRF7, MEF2D, MLX, NKX2-5, NR1H2, NR2F2, RARA, RFXANK, SP2, SPIB, TCF21, TFEB, ZNF358, ZNF688, ZNF785